Reaction: aldehydo-D-mannose + alpha-D-Man-(1->2)-alpha-D-Man-(1->2)-alpha-D-Man-(1->3)-[alpha-D-Man-(1->6)-[alpha-D-Man-(1->2)-alpha-D-Man-(1->3)]-alpha-D-Man-(1->6)]-beta-D-Man-(1->4)-beta-D-GlcNAc-(1->4)-D-GlcNAc = Man(a1-2)Man(a1-2)Man(a1-3)[Man(a1-2)Man(a1-3)[Man(a1-2)Man(a1-6)]Man(a1-6)]Man(b1-4)GlcNAc(b1-4)GlcNAc + H2O
Mass and charge balanced.
Compounds:
- aldehydo-D-mannose (MNXM1105806; chebi:37675), C6H12O6, charge 0, SMILES O=C[C@@H](O)[C@@H](O)[C@H](O)[C@H](O)CO
- alpha-D-Man-(1->2)-alpha-D-Man-(1->2)-alpha-D-Man-(1->3)-[alpha-D-Man-(1->6)-[alpha-D-Man-(1->2)-alpha-D-Man-(1->3)]-alpha-D-Man-(1->6)]-beta-D-Man-(1->4)-beta-D-GlcNAc-(1->4)-D-GlcNAc (MNXM15890; chebi:64052), C64H108N2O51, charge 0, SMILES CC(=O)N[C@H]1[C@H](O[C@H]2[C@H](O)[C@@H](NC(C)=O)C(O)O[C@@H]2CO)O[C@H](CO)[C@@H](O[C@@H]2O[C@H](CO[C@H]3O[C@H](CO[C@H]4O[C@H](CO)[C@@H](O)[C@H](O)[C@@H]4O)[C@@H](O)[C@H](O[C@H]4O[C@H](CO)[C@@H](O)[C@H](O)[C@@H]4O[C@H]4O[C@H](CO)[C@@H](O)[C@H](O)[C@@H]4O)[C@@H]3O)[C@@H](O)[C@H](O[C@H]3O[C@H](CO)[C@@H](O)[C@H](O)[C@@H]3O[C@H]3O[C@H](CO)[C@@H](O)[C@H](O)[C@@H]3O[C@H]3O[C@H](CO)[C@@H](O)[C@H](O)[C@@H]3O)[C@@H]2O)[C@@H]1O
- Man(a1-2)Man(a1-2)Man(a1-3)[Man(a1-2)Man(a1-3)[Man(a1-2)Man(a1-6)]Man(a1-6)]Man(b1-4)GlcNAc(b1-4)GlcNAc (MNXM15939; chebi:59579), C70H118N2O56, charge 0, SMILES CC(=O)N[C@H]1[C@H](O[C@H]2[C@H](O)[C@@H](NC(C)=O)C(O)O[C@@H]2CO)O[C@H](CO)[C@@H](O[C@@H]2O[C@H](CO[C@H]3O[C@H](CO[C@H]4O[C@H](CO)[C@@H](O)[C@H](O)[C@@H]4O[C@H]4O[C@H](CO)[C@@H](O)[C@H](O)[C@@H]4O)[C@@H](O)[C@H](O[C@H]4O[C@H](CO)[C@@H](O)[C@H](O)[C@@H]4O[C@H]4O[C@H](CO)[C@@H](O)[C@H](O)[C@@H]4O)[C@@H]3O)[C@@H](O)[C@H](O[C@H]3O[C@H](CO)[C@@H](O)[C@H](O)[C@@H]3O[C@H]3O[C@H](CO)[C@@H](O)[C@H](O)[C@@H]3O[C@H]3O[C@H](CO)[C@@H](O)[C@H](O)[C@@H]3O)[C@@H]2O)[C@@H]1O
- H2O (WATER; mnx:WATER), H2O, charge 0, SMILES [H]O[H]

The same reaction in each source database:
- ModelSEED: H2O + Mannosyl9-Nacetylglucosaminyl2 = MANNOSE + Mannosyl8-Nacetylglucosaminyl2

Names: 2-alpha-mannosyl-oligosaccharide alpha-D-mannohydrolase; 1,2-alpha-mannosidase; 1,2-alpha-mannosyl-oligosaccharide alpha-D-mannohydrolase; 3.2.1.113-RXN.c; Man9-mannosidase; ManI; exo-alpha-1,2-mannanase; glycoprotein processing mannosidase I; mannose-9 processing alpha-mannosidase; mannosidase 1A; mannosidase 1B; mannosidase I; mannosyl-oligosaccharide 1,2-alpha-mannosidase
EC numbers: 3.2.1.113 (mannosyl-oligosaccharide 1,2-alpha-mannosidase)
Source identifiers: ModelSEED rxn17901
MetaNetX MNXR174315
